Prkaa2 (protein kinase, AMP-activated, alpha 2 catalytic subunit)
Mus musculus, PhosphoSitePlus kinase-substrate dataset

Notation: residue and position, then seven residues on each side, with modifiable residues in lower case

Substrates (22):
- Ulk1 (unc-51 like kinase 1): S555 GLGCRLHsAPNLSDF (in vivo)
- Vasp (vasodilator-stimulated phosphoprotein): S317 TtLPRMKssssVtTS (in vitro, human kinase)
- Prkaa2 (protein kinase, AMP-activated, alpha 2 catalytic subunit): T172 sDGEFLRtsCGsPNY in Pkinase (in vivo, human kinase)
- Dync1i2 (dynein cytoplasmic 1 intermediate chain 2): S81 PIVPPPMsPssKsVs (in vivo, human kinase)
- Clip1 (CAP-GLY domain containing linker protein 1): S311 AsLKRsPsAssLSSM (in vivo, human kinase)
- Parp1 (poly (ADP-ribose) polymerase family, member 1): S177 LGFRPEYsASQLKGF in zf-PARP (in vivo, human kinase)
- Rag1 (recombination activating 1): S528 PPLKNVSsRTDVGII in RAG1 (in vivo and in vitro, human kinase)
- Tbc1d1 (TBC1 domain family, member 1): S231 RPMRKsFsQPGLRSL (in vivo, human kinase)
- Ace2 (angiotensin converting enzyme 2): S680 SDLKPRVsFYFFVTS in Collectrin (in vivo and in vitro, human kinase); S680 SDLKPRVsFYFFVTS in Collectrin (in vivo)
- Trp53 (transformation related protein 53): S18 IsLELPLsQEtFsGL in P53_TAD (in vitro, human kinase); S18 IsLELPLsQEtFsGL in P53_TAD (in vivo)
- Becn1 (beclin 1, autophagy related): S94 MsTEsANsFTLIGEA (in vivo, human kinase); S91 ARMMsTEsANsFTLI (in vivo)
- Ikbkb (inhibitor of kappaB kinase beta): S181 DQGsLCTsFVGTLQy in Pkinase (in vivo); S177 AKELDQGsLCTsFVG in Pkinase (in vivo)
- Gsdmd (gasdermin D): S46 CLLNRKFsSSRFWKP (in vivo and in vitro, human kinase)
- Acaca (acetyl-Coenzyme A carboxylase alpha): S79 FHMRSsMsGLHLVKQ (in vivo)
- Hoxb9 (homeobox B9): T133 GELLKQGtPEYSLET in Hox9_act (in vivo and in vitro, human kinase)
- Klf10 (Kruppel-like transcription factor 10): T188 DNSFRRRtHGNVEAT (in vivo and in vitro, human kinase)
- Ppargc1a (peroxisome proliferative activated receptor, gamma, coactivator 1 alpha): S538 SLFDVSPsCSSFNSP (in vivo, human kinase); T177 NHTHRIRtNPAIVkT (in vivo, human kinase); S538 SLFDVSPsCSSFNSP (in vitro, rat kinase); T177 NHTHRIRtNPAIVkT (in vitro, rat kinase)
- Ark2n (arkadia (RNF111) N-terminal like PKA signaling regulator 2N): S67 MELRRDssEsQLAst in RNF111_N (in vitro, human kinase)
- Tbc1d4 (TBC1 domain family, member 4): S711 PSLHTSFsAPSFTAP (in vitro, human kinase); S711 PSLHTSFsAPSFTAP (in vivo)
- Gfpt1 (glutamine fructose-6-phosphate transaminase 1): S259 CGLsRVDsttCLFPV (in vivo and in vitro)
- Tfap2a (transcription factor AP-2, alpha): S219 CSVPGRLsLLSSTSK in TF_AP-2 (in vivo)
- Tbc1d17 (TBC1 domain family, member 17): S168 RALLRVLsRYLLLAS in PH_RBD (in vivo)
